CTP biosynthesis via de novo pathway in Synechococcus sp. (strain CC9605)

Class: Pyrimidine metabolism

Sub-pathway: UDP from UMP (UMPK route)
Step 1 of 1: Uridylate kinase, gene pyrH (Syncc9605_0711), UniProt Q3ALP7, EC 2.7.4.22
  UMP + ATP = UDP + ADP [RHEA:24400]
  Regulation: Allosterically activated by GTP. Inhibited by UTP.
  Location: Cytoplasm
  Evidence for the pathway: by sequence model

Sub-pathway: CTP from UDP
Step 2 of 2: CTP synthase, gene pyrG (Syncc9605_2598), UniProt Q3AGF7, EC 6.3.4.2
  UTP + L-glutamine + ATP + H2O = CTP + L-glutamate + ADP + phosphate + 2 H(+) [RHEA:26426]
  L-glutamine + H2O = L-glutamate + NH4(+) [RHEA:15889]
  UTP + NH4(+) + ATP = CTP + ADP + phosphate + 2 H(+) [RHEA:16597]
  Regulation: Allosterically activated by GTP, when glutamine is the substrate; GTP has no effect on the reaction when ammonia is the substrate. The allosteric effector GTP functions by stabilizing the protein conformation that binds the tetrahedral intermediate(s) formed during glutamine hydrolysis. Inhibited by the product CTP, via allosteric rather than competitive inhibition.
  Function: Catalyzes the ATP-dependent amination of UTP to CTP with either L-glutamine or ammonia as the source of nitrogen. Regulates intracellular CTP levels through interactions with the four ribonucleotide triphosphates.
  Evidence for the pathway: by sequence model
